(Gal)1(GalNAc)1(GlcNAc)1(Ser/Thr)1 (cpd21521) in ModelSEED biochemistry

KEGG G00025

Formed in:
- UDP-N-acetylglucosamine + D-Galactosyl-3-(N-acetyl-beta-D-galactosaminyl)-L-serine <=> UDP + (Gal)1(GalNAc)1(GlcNAc)1(Ser/Thr)1 (rxn39525)
Consumed in:
- UDP-N-acetylglucosamine + (Gal)1(GalNAc)1(GlcNAc)1(Ser/Thr)1 <=> UDP + (Gal)1(GalNAc)1(GlcNAc)2 (rxn39514)
- UDP-N-acetyl-D-galactosamine + (Gal)1(GalNAc)1(GlcNAc)1(Ser/Thr)1 <=> UDP + (Gal)1(GalNAc)2(GlcNAc)1(Ser/Thr)1 (rxn39833)
- UDP-galactose + (Gal)1(GalNAc)1(GlcNAc)1(Ser/Thr)1 <=> UDP + (Gal)2(GalNAc)1(GlcNAc)1(Ser/Thr)1 (rxn39836)